Shc3 (MGI:MGI:106179)
Organism: Mus musculus
Type: Gene Ontology causal activity model

Annotated activities:
- Shc3 acts causally upstream of or within synaptic transmission, glutamatergic (occurs in hippocampus CA1) [PMID 15716419]
- Shc3 acts causally upstream of or within learning or memory [PMID 15716419]
- Shc3 has protein binding; input Grin2b [PMID 15716419]
- Shc3 has protein binding; input App [PMID 11877420]